Pathway figure: Proposed molecular mechanism for the inhibitory effects of zinc on RANKL-induced osteoclastogenesis
Paper: Zinc inhibits osteoclast differentiation by suppression of Ca2+-Calcineurin-NFATc1 signaling pathway. Kwang Hwan Park, et al. Cell Commun Signal. 2013;11:74-74. PMC3851046, F7
Possible Homo sapiens genes, matched automatically to the figure's text: ORAI1, OSCAR, SIRPB1, TRAF6, SYK, NFATC1

Caption: The proposed molecular mechanism for the inhibitory effects of zinc on RANKL-induced osteoclastogenesis. Schematic models of the inhibitory effects of zinc on the Ca2+-Calcineurin-NFATc1 signaling pathway; (A) Zinc may inhibit calcineurin in the cytosol in the early period of osteoclastogenesis. (B) In the middle or late period, zinc could be suppressing calcium oscillations by blocking calcium influx from extracellular space. Cn A, Calcineurin A subunit; CaM, Calmodulin; P, phosphorylated.
